# FUT2 se allele
KEGG variant 2524v2, Homo sapiens
Type: 
Gene: FUT2  fucosyltransferase 2 (H blood group)

Variations:
- polymorphism; OmimVar: 182100

Networks:
- Blood group carbohydrate antigen biosynthesis (nt06035)

References:
- Kelly RJ et al. Sequence and expression of a candidate for the human Secretor blood group alpha(1,2)fucosyltransferase gene (FUT2). Homozygosity for an enzyme-inactivating nonsense mutation commonly correlates with the non-secretor phenotype. J Biol Chem 270:4640-9 (1995) PMID:7876235
- Koda Y et al. Molecular basis for secretor type alpha(1,2)-fucosyltransferase gene deficiency in a Japanese population: a fusion gene generated by unequal crossover  responsible for the enzyme deficiency. Am J Hum Genet 59:343-50 (1996) PMID:8755920
